caffeic acid
Bos taurus, Comparative Toxicogenomics Database, MeSH C040048

Caffeic acid results in decreased activity of protein:
- XDH (PMID 29071757)

Interactions in context:
- caffeic acid inhibits the reaction [perhydroxyl radical results in decreased activity of ALPI protein] (PMID 17705259)
- caffeic acid inhibits the reaction [Reactive Oxygen Species results in decreased activity of ALPI protein] (PMID 17705259)
